UMP biosynthesis via salvage pathway in Bradyrhizobium diazoefficiens (strain JCM 10833 / BCRC 13528 / IAM 13628 / NBRC 14792 / USDA 110)

Class: Pyrimidine metabolism

Sub-pathway: UMP from uracil
Step 1 of 1: Uracil phosphoribosyltransferase, gene upp (blr7239), UniProt Q89E48, EC 2.4.2.9
  UMP + diphosphate = 5-phospho-alpha-D-ribose 1-diphosphate + uracil [RHEA:13017]
  Cofactors: Mg(2+)
  Regulation: Allosterically activated by GTP.
  Evidence for the pathway: by sequence model
